Metabolic engineering approaches to microbial production of SHK pathway derivatives
Metabolic engineering of microorganisms for production of aromatic compounds. Damla Huccetogullari, et al. Microb Cell Fact. 2019;18:41. PMC6390333, F2

The metabolic engineering approaches to microbial production of SHK pathway derivatives. A microbial co-culture system developed for the biosynthesis of cis,cis-muconic acid from a mixture of glucose and xylose (shown in the upper panel). Metabolic design for the production of a series of chorismate-derived aromatic amines (shown in the bottom panel). Abbreviations for metabolites: 4-ACA: 4-aminocinnamic acid; 4-APAA: 4-aminophenyl acetic acid; 4-APE: 4-aminophenylethanol; 4-APEA: 4-aminophenylamine; 4-APhe: 4-aminophenylalanine; 4-APheAL: 4-aminophenyl acetaldehyde; 4-APheP: 4-aminophenyl pyruvate; AcCoA: acetyl-CoA; CA: catechol; CHA: chorismate; CMA: cis,cis-muconic acid; DAHP: 3-deoxy-d-arabino-heptulosonate 7-phosphate; DHQ: 3-dehydroquinate; DHS: 3-dehydroshikimate; E4P: erythrose 4-phosphate; F6P: fructose 6-phosphate; G6P: glucose 6-phosphate; GLC: glucose; GLY: glycerol; PCA: protocatechuic acid; PEP: phosphoenolpyruvate; l-PHE: l-phenylalanine; PYR: pyruvate; SHK: shikimate; TCA: tricarboxylic acid; l-TRP: l-tryptophan: l-TYR: l-tyrosine; X5P: xylose 5-phosphate; XYL: xylose. Abbreviations for enzymes: AAAD: aromatic amino acid decarboxylase; ADH: aldehyde dehydrogenase; ALDH: alcohol dehydrogenase; AroE: shikimate dehydrogenase; AroF: feedback sensitive DHAP synthase; AroGfbr: feedback resistance isozyme of DHAP synthase; AroH: chorismate mutase; AT: aminotransferase; AroY: protocatechuate decarboxylase; AroZ: 3-dehydroshikimate dehydratase; CatA: catechol 1,2-dioxygenase; PapA: 4-amino-4-deoxychorismate synthase; PapB: 4-amino-4-deoxychorismate mutase; PapC: 4-amino-4-deoxyprephenate dehydrogenase; PDC: phenylpyruvate decarboxylase; PpsA: phosphoenolpyruvate synthase; ShiA: shikimate transporter, PAL: phenylalanine ammonia lyase; TktA: transketolase; YdiB: Quinate/shikimate dehydrogenase. The inactivated metabolic pathways are indicated by “X”. Dotted lines indicate feedback inhibition. Native metabolic pathways are indicated by black arrows, and non-native pathways are indicated by blue arrows. Multiple metabolic reactions are indicated by sequential arrows. Blue boxes represent feedback inhibition resistant mutants of endogenous enzymes. Pink line or pink boxes represent overexpressed enzymes
